Possible Homo sapiens genes, matched automatically to the figure's text: KCNH6, MSMO1, ERG, SC5D, KCNH7

Caption: The S. cerevisiae ergosterol biosynthetic pathway from squalene to the end-product ergosterol. Compounds in bold match to the mixture of 3-ketosteroid 1, compounds in bold and underlined to the mixture of 3-ketosteroid 2. Genes in the pathway blocked in erg7 strains are designated in grey.
Paper: Interactions of oxidosqualene cyclase (Erg7p) with 3-keto reductase (Erg27p) and other enzymes of sterol biosynthesis in yeast. S. Taramino, et al. Biochim Biophys Acta. ;1801(2):156. PMC2818386, F1
Pathway figure: Interactions of oxidosqualene cyclase (Erg7p) with 3-keto reductase (Erg27p) and other enzymes of sterol biosynthesis in yeast
